Excitatory toxicity model of methamphetamine
The Main Molecular Mechanisms Underlying Methamphetamine- Induced Neurotoxicity and Implications for Pharmacological Treatment. Xue Yang, et al. Front Mol Neurosci. 2018;11:186. PMC5994595, FIGURE 3

The image shows the excitatory toxicity model of METH. METH-mediated increase in extracellular glutamate level leads to stimulation of mGluR1/5 or N-methyl-D-aspartate receptors (NMDARs). mGluR1/5-induced protein kinase C (PKC) activation phosphorylates and upregulates NMDAR function, leading to Ca2+ influx. The signaling results in enhancement of cytosolic Ca2+ level associated with nNOS activity, leading to NO production. NO acts as an ER stressor, and then, UPR signaling pathway would be initiated in response to ER stress through three ER transmembrane mediators [inositol requiring protein-1 (IRE1)α, activating transcription factor-6 (ATF6), and protein kinase RNA-like ER kinase (PERK)]. Subsequently, the mediators lead to special genes transcription as CHOP, GRP78, and Caspase 12 which triggering a series of cascade involving apoptosis and autophagy.

Automatic matches of the figure's words to Homo sapiens gene names (unchecked): ATF6, ATF4, NUPR1
